Pathway figure: Putative Regulatory Factors Associated with Intramuscular Fat Content
Paper: Putative Regulatory Factors Associated with Intramuscular Fat Content. Aline S. M. Cesar, et al. PLoS One. 2015;10(6):e0128350. PMC4456163, Fig 1
Candidate Homo sapiens genes, from OCR of the figure and alias matching: ELN, TGM2, PGM1, MT3

Caption: The genes shown in red had higher expression in the low IMF group and those in blue had higher expression in animals from the High IMF group.
